Regulator: FOXM1 (forkhead box M1) (part 1 of 2)
Species: Homo sapiens
Database: CollecTRI2
Regulator class: DNA-binding transcription factor
Content: signed links from curated resources and from text mining of abstracts (ExTRI2); counts in brackets are statements of an increase or a decrease

Activated targets (305):
- ABCA2 (ATP binding cassette subfamily A member 2): ExTRI2 (2 up, 0 down); PMID 31334335
- ABCB1: ExTRI2 (3 up, 0 down); PMID 33391445
- ABCC10: ExTRI2 (2 up, 0 down); PMID 28051999
- ABCC4 (ATP binding cassette subfamily C member 4 (PEL blood group)): ExTRI2; PMID 30060118
- ABCC5: ExTRI2; PMID 28277541, 35141332
- ABCG2: ExTRI2 (2 up, 0 down); PMID 29397866
- ACE: ExTRI2; PMID 28371822
- ACTA1: ExTRI2 (2 up, 0 down); PMID 38190128, 31288014
- ADAM17: ExTRI2 (5 up, 0 down); PMID 29700308, 29180185, 29776401, 35138218, 15817462
- AFP: ExTRI2, GEREDB, NTNU Curated (3 up, 4 down); PMID 9891062, 12215259, 35955438, 36591565, 11572852
- AGR2: ExTRI2 (3 up, 1 down); PMID 29267283, 35013529
- AHR: ExTRI2; PMID 33099292
- AKR1C1: ExTRI2 (2 up, 0 down); PMID 34127944
- AKT1: ExTRI2 (9 up, 0 down); PMID 36322156, 32901528, 34381718, 32633370, 32577545, 28601080, 31949565, 34447693 and 1 more
- ALAS2: NTNU Curated; PMID 15123725
- ALB: ExTRI2, NTNU Curated (2 up, 0 down); PMID 1990282, 10542313, 11864602, 9427758, 9420326, 10635321
- ALDH1A1: ExTRI2 (2 up, 0 down); PMID 24959264, 27279287
- ALDH2: ExTRI2 (3 up, 0 down); PMID 31580537
- ANXA1: ExTRI2 (3 up, 0 down); PMID 23991102
- AP2B1: ExTRI2 (3 up, 0 down); PMID 27601681
- APC: ExTRI2; PMID 32152291
- APOA1: ExTRI2 (6 up, 0 down); PMID 7961760, 38190128, 8662915, 28802864
- APOB: ExTRI2, NTNU Curated; PMID 11229886
- AQP5: ExTRI2; PMID 32475644
- AR (androgen receptor): TRRUST; PMID 24583551
- ASPM: ExTRI2 (2 up, 0 down); PMID 32667745
- ATG7: ExTRI2; PMID 35690866
- ATG9A: ExTRI2; PMID 37488217
- AURKA: ExTRI2 (5 up, 1 down); PMID 28188776, 35847923, 31870798, 35378133, 34335925, 29780443, 28114286
- AURKB: ExTRI2, NTNU Curated, DoRothEA_A (8 up, 1 down); PMID 22767597, 23022474, 23037713, 22919068, 35847923, 29449677, 18758239, 28646172 and 11 more
- AXIN2: ExTRI2 (5 up, 0 down); PMID 22826436, 27482906
- BBC3: ExTRI2; PMID 33042406
- BCL2: ExTRI2 (7 up, 3 down); PMID 25337187, 25179295, 33401961, 29896240, 26594769, 29953672, 22393369, 34369229 and 4 more
- BECN1: ExTRI2 (2 up, 1 down); PMID 30729279, 36092834, 29953672
- BIRC5: ExTRI2, NTNU Curated, DoRothEA_A (5 up, 1 down); PMID 17018632, 18728229, 33311446, 37644431, 17408638, 26832797, 36357378, 35281418 and 1 more
- BMI1: ExTRI2, GEREDB, NTNU Curated, DoRothEA_A (7 up, 0 down); PMID 18408007, 21507930, 23427295
- BRCA1: ExTRI2 (2 up, 0 down); PMID 33311446, 29545475
- BRCA2 (BRCA2 DNA repair associated): ExTRI2, NTNU Curated, DoRothEA_A (3 up, 0 down); PMID 17101782, 20068070
- BRIP1: ExTRI2, TRRUST; PMID 23108394
- BTG2: ExTRI2, TRRUST; PMID 19615363
- BUB1B: ExTRI2, NTNU Curated (5 up, 0 down); PMID 23002205, 29039578, 35847923, 31853539, 34035233, 37865581
- C4BPB: ExTRI2, NTNU Curated (3 up, 0 down); PMID 8598458
- CAT: ExTRI2, GEREDB (3 up, 0 down); PMID 19696738, 37789316, 27385468
- CAV1 (caveolin 1): ExTRI2 (2 up, 0 down); PMID 22194465
- CCAT2: ExTRI2; PMID 28744394
- CCL11: ExTRI2; PMID 23149934
- CCL2: ExTRI2 (3 up, 0 down); PMID 31669262, 36322156, 23288041, 32008983
- CCL24: ExTRI2; PMID 23149934
- CCN2: ExTRI2; PMID 31288014
- CCNA1: ExTRI2; PMID 28848994
- CCNA2: ExTRI2, GEREDB (6 up, 1 down); PMID 20379221, 22982677, 16489016, 30365046, 25254494, 17408638, 20351091
- CCNB1 (cyclin B1): ExTRI2, TRRUST, NTNU Curated, DoRothEA_A (48 up, 4 down); PMID 19276163, 11572993, 11682060, 15671063, 19097132, 23812424, 29705704, 33299327 and 54 more
- CCNB2: ExTRI2 (2 up, 0 down); PMID 30365046, 12221098, 36357378
- CCND1: ExTRI2, NTNU Curated, DoRothEA_A (22 up, 0 down); PMID 11572993, 19097132, 23812424, 22033266, 26820938, 29130108, 25337187, 32429421 and 22 more
- CCND3 (cyclin D3): ExTRI2; PMID 35281418
- CCNE1: ExTRI2, GEREDB (2 up, 0 down); PMID 20332230, 25337187
- CCNE2: ExTRI2, GEREDB (3 up, 0 down); PMID 18345025, 35281418
- CCNL2: ExTRI2; PMID 16955137
- CCR2: ExTRI2, GEREDB, NTNU Curated (4 up, 0 down); PMID 20837707, 23149934
- CD27: ExTRI2; PMID 35412588
- CD274: ExTRI2 (5 up, 1 down); PMID 35975458, 9561766, 36171633, 37968723
- CD276 (CD276 molecule): ExTRI2; PMID 37159818
- CD44: ExTRI2 (7 up, 0 down); PMID 24959264, 25828473, 27279287, 37822160, 36613925, 21503965
- CD86: ExTRI2; PMID 23149934
- CD9: ExTRI2; PMID 37822160
- CDC20: ExTRI2; PMID 23192351, 25938542, 36481766, 12221098, 20351091
- CDC25B: ExTRI2, TRRUST, DoRothEA_A (15 up, 3 down); PMID 19276163, 17018632, 22447226, 12482952, 23192351, 16314512, 24379139, 30092353 and 21 more
- CDC6: ExTRI2, TRRUST, NTNU Curated, DoRothEA_A (6 up, 0 down); PMID 24583551, 35639418
- CDH2: ExTRI2 (2 up, 0 down); PMID 24726291, 29163688, 27279287
- CDK1: ExTRI2, DoRothEA_A (7 up, 0 down); PMID 23192351, 34203295, 16955137, 27062359, 22969238, 23064420, 19136513, 12221098 and 7 more
- CDK2 (cyclin dependent kinase 2): ExTRI2 (4 up, 0 down); PMID 32945493, 25179295, 6553062, 17804744, 23006512
- CENPE: ExTRI2 (2 up, 0 down); PMID 31115500, 31545403, 36168932
- CEP55: ExTRI2 (4 up, 0 down); PMID 20400365, 19287496, 30365046, 28061449, 37381005
- CHEK1: ExTRI2, GEREDB, NTNU Curated (6 up, 0 down); PMID 20887555, 30365046
- CHSY1: ExTRI2; PMID 31767633
- CKS1B: ExTRI2, DoRothEA_A; PMID 16314512, 25254494
- CPE: ExTRI2; PMID 11831695
- CPS1: NTNU Curated; PMID 9774647
- CTNNB1: ExTRI2, GEREDB (15 up, 1 down); PMID 20660612, 29423068, 32035486, 33179861, 6553062, 31179553, 35695863, 32577545 and 9 more
- CTSD: ExTRI2 (5 up, 0 down); PMID 28978107
- CTSS: ExTRI2; PMID 18345025
- CX3CR1: ExTRI2 (3 up, 0 down); PMID 22139074, 23149934
- CXADRP1: ExTRI2; PMID 31767627
- CXCL12: ExTRI2 (2 up, 0 down); PMID 38200349, 20351091
- CXCL5: ExTRI2 (2 up, 0 down); PMID 20351091, 23288041
- CXCR4 (C-X-C motif chemokine receptor 4): ExTRI2 (3 up, 0 down); PMID 36591565, 22139074
- CYP1A1: ExTRI2; PMID 33099292
- CYP7A1: ExTRI2, TFactS, NTNU Curated, DoRothEA_A (3 up, 0 down); PMID 9013589, 9799805, 15933209, 1312351, 15358835
- DLX1: ExTRI2; PMID 29973656, 27593933
- DUSP1: ExTRI2 (2 up, 0 down); PMID 32271749
- ECT2: ExTRI2 (3 up, 0 down); PMID 32257108
- EEF2K: ExTRI2 (2 up, 0 down); PMID 26918606, 36006564
- EPCAM (epithelial cell adhesion molecule): ExTRI2 (2 up, 0 down); PMID 24726291, 21503965
- EPHX1 (epoxide hydrolase 1): ExTRI2; PMID 12878321
- ERBB2: ExTRI2, GEREDB, NTNU Curated (3 up, 0 down); PMID 18254960
- ESR1: ExTRI2, GEREDB, NTNU Curated, DoRothEA_A (6 up, 1 down); PMID 16809346, 17875680, 35615146, 23347430
- EXO1: ExTRI2; PMID 24824601, 34249437
- EZH2 (enhancer of zeste 2 polycomb repressive complex 2 subunit): ExTRI2 (3 up, 0 down); PMID 25601206, 32735528, 30710146, 31661141, 35281418
- FGF2: ExTRI2; PMID 37899250
- FLOT2: ExTRI2; PMID 32183822
- FMR1: ExTRI2; PMID 33691791
- FOS: ExTRI2, DoRothEA_A; PMID 18020943
- FOXF1: ExTRI2, NTNU Curated, DoRothEA_A (3 up, 0 down); PMID 21199796, 23288041
- FOXP3: ExTRI2 (3 up, 0 down); PMID 36301031
- G6PC1: ExTRI2, TFactS (2 up, 0 down); PMID 9369482, 15358835
- G6PD: ExTRI2 (5 up, 0 down); PMID 25229973, 31814893
- GAS5: ExTRI2; PMID 36692102
- GCG (glucagon): ExTRI2, NTNU Curated (3 up, 2 down); PMID 11773447, 10899756, 15828872
- GCK: ExTRI2, TFactS, NTNU Curated (2 up, 0 down); PMID 11460882
- GLI2: ExTRI2; PMID 30167084
- GPX2: ExTRI2; PMID 27385468
- HELLS: ExTRI2, NTNU Curated (2 up, 1 down); PMID 22461910, 20400365, 35053620, 19287496
- HES1 (hes family bHLH transcription factor 1): ExTRI2 (2 up, 0 down); PMID 35138218, 24726291
- HEY2: ExTRI2 (2 up, 0 down); PMID 21779394, 23144938
- HIF1A: ExTRI2 (2 up, 1 down); PMID 25337187, 35013529
- HK2: ExTRI2 (4 up, 0 down); PMID 27351131, 37234166
- HMGA2 (high mobility group AT-hook 2): ExTRI2; PMID 32780494
- HMMR: ExTRI2; PMID 34624323
- HOTAIR: ExTRI2; PMID 27378691
- HSD11B2: ExTRI2 (2 up, 0 down); PMID 23775078
- HSPA4: ExTRI2; PMID 18020943
- HSPA5: ExTRI2; PMID 27034162
- ID1: ExTRI2; PMID 37822160
- IDH1: ExTRI2 (2 up, 0 down); PMID 31211872
- IFITM1: ExTRI2; PMID 37968723
- IGF1: ExTRI2, NTNU Curated (2 up, 0 down); PMID 8943227, 23152492
- IKBKB: ExTRI2; PMID 24213573
- IL1B: ExTRI2; PMID 23288041
- IL23A: ExTRI2; PMID 33401961
- IL6: ExTRI2, GEREDB (4 up, 1 down); PMID 15737987, 37968723, 23953749, 30612087, 36301031, 33401961
- INS: ExTRI2; PMID 36711451, 29422234, 32601405
- IPO7: ExTRI2 (3 up, 0 down); PMID 26085085
- IRS2: ExTRI2; PMID 24503961
- ITGA5: ExTRI2; PMID 33087324
- ITGAV: ExTRI2; PMID 33087324
- ITGB1: ExTRI2, DoRothEA_A (3 up, 0 down); PMID 28361350, 33087324, 37398311, 26370108
- KDR: ExTRI2, NTNU Curated (2 up, 0 down); PMID 21199796, 20926374
- KIF20A: ExTRI2 (6 up, 0 down); PMID 38125441, 33292277, 25961928, 15958562, 32771525, 29704495, 36213538, 27036048
- KIF23: ExTRI2 (4 up, 0 down); PMID 36940637, 35524313
- KIF2C: ExTRI2; PMID 25411964
- KIF4A: ExTRI2 (3 up, 1 down); PMID 31072351, 35312737, 36726012
- KLF4: ExTRI2; PMID 27074562
- KRT15 (keratin 15): ExTRI2, TRRUST, NTNU Curated; PMID 22761689
- KRT5: ExTRI2 (2 up, 0 down); PMID 32659254
- KRT7: ExTRI2 (2 up, 0 down); PMID 32659254
- LAMA4: ExTRI2, NTNU Curated, DoRothEA_A (4 up, 0 down); PMID 15817462, 32591431
- LCN2: ExTRI2 (2 up, 0 down); PMID 38091112
- LDHA: ExTRI2 (5 up, 0 down); PMID 24634381, 26261559, 37653539, 32093417, 37406987
- LIN28A: ExTRI2; PMID 34935271
- LINC-ROR: ExTRI2 (4 up, 0 down); PMID 34447693, 31082791
- LINC01094: ExTRI2; PMID 31767633
- LINC01410: ExTRI2; PMID 31644316
- LMO4: ExTRI2; PMID 34447693
- LOX: ExTRI2; PMID 21204266
- LOXL2: ExTRI2; PMID 21204266
- MAP1LC3A: ExTRI2 (2 up, 0 down); PMID 30729279, 36092834
- MAPK1: ExTRI2 (3 up, 0 down); PMID 36322156, 19136513, 23804320
- MAPK14: ExTRI2, NTNU Curated; PMID 20187950, 32271749
- MAPK8 (mitogen-activated protein kinase 8): ExTRI2, GEREDB, NTNU Curated (5 up, 1 down); PMID 18524773, 24918286, 24213573, 22393369
- MBP: ExTRI2, TFactS; PMID 10578050
- MCL1: ExTRI2; PMID 33139838, 26594769
- MEF2C: ExTRI2; PMID 37236507
- MELK: ExTRI2 (4 up, 1 down); PMID 31909186, 24844244, 31399646
- MET: ExTRI2 (3 up, 0 down); PMID 29360662, 27494877
- MIR130B: ExTRI2; PMID 25355277, 29476172
- MIR552: ExTRI2 (2 up, 0 down); PMID 33867818
- MKI67: ExTRI2 (2 up, 0 down); PMID 34183782, 28498805
- MMP13: ExTRI2; PMID 30612087
- MMP2: ExTRI2, GEREDB, NTNU Curated, DoRothEA_A (31 up, 0 down); PMID 17404569, 20154714, 17804744, 22943878, 19813088, 30352219, 32152631, 23318431 and 17 more
- MMP3: ExTRI2; PMID 30612087
- MMP7: ExTRI2, NTNU Curated; PMID 22613004
- MMP9 (matrix metallopeptidase 9): ExTRI2, GEREDB, NTNU Curated (11 up, 3 down); PMID 17804744, 19813088, 21281787, 25962429, 20354770, 30580327, 25179295, 22943878 and 6 more
- MRPL51: ExTRI2 (2 up, 0 down); PMID 37323822
- MUC1 (mucin 1, cell surface associated): ExTRI2; PMID 32709695
- MUC16: ExTRI2; PMID 32709695
- MUC4 (mucin 4, cell surface associated): ExTRI2; PMID 32709695
- MUC5AC: ExTRI2 (4 up, 0 down); PMID 23149934, 29267283, 36822170, 32709695
- MUC5B: ExTRI2; PMID 29267283
- MYBL2: ExTRI2 (4 up, 0 down); PMID 28784180, 34078416, 36133745
- MYC: ExTRI2, TRRUST, GEREDB, DoRothEA_A (11 up, 1 down); PMID 23804320, 18408007, 16965535, 19235838, 26820938, 23022474, 18206647, 33723252 and 4 more
- MYCN (MYCN proto-oncogene, bHLH transcription factor): ExTRI2; PMID 24213573, 21779394
- MYOCD: ExTRI2; PMID 21779394
- NANOG: ExTRI2 (4 up, 0 down); PMID 31580537, 27074562, 20702419
- NANOS3: ExTRI2 (2 up, 0 down); PMID 9223905, 35743036
- NBN: ExTRI2, NTNU Curated (5 up, 0 down); PMID 24141789, 33221995, 30638177
- NCAPG: ExTRI2; PMID 35211508
- NCAPH: ExTRI2 (2 up, 0 down); PMID 37260271
- NEDD4: ExTRI2, GEREDB; PMID 20332230, 31394088
- NEK2 (NIMA related kinase 2): ExTRI2; PMID 15958562, 19136513
- NFATC3: ExTRI2, NTNU Curated (3 up, 0 down); PMID 17366632
- NFE2L2: ExTRI2 (2 up, 1 down); PMID 29248722, 27517622, 33155244
- NFKB1: ExTRI2 (2 up, 0 down); PMID 24213573, 32080887
- NFKB2: ExTRI2; PMID 24213573
- NOS2: ExTRI2; PMID 30612087
- NOTCH1: ExTRI2; PMID 35138218, 37927011
- NPHS1: ExTRI2 (2 up, 0 down); PMID 34626587
- NPM1: ExTRI2; PMID 26000045
- NR0B2: ExTRI2, NTNU Curated (2 up, 0 down); PMID 12842887
- NR4A2: ExTRI2 (5 up, 0 down); PMID 31704909, 26147687
- NUDT1: ExTRI2; PMID 34369229
- NUF2: ExTRI2 (2 up, 0 down); PMID 37488294, 35701983
- NUP62: ExTRI2 (2 up, 0 down); PMID 29953672, 37488217
- OR3A4P: ExTRI2 (3 up, 0 down); PMID 32417392
- PARP1: ExTRI2 (2 up, 0 down); PMID 37526082, 20187950
- PARPBP: ExTRI2 (2 up, 0 down); PMID 29805304, 33281951
- PCK2: ExTRI2; PMID 10913147
- PCNA: ExTRI2 (2 up, 0 down); PMID 31580537, 11572993, 30129654
- PDGFA: ExTRI2 (8 up, 0 down); PMID 25869208, 25832656
- PDK1: ExTRI2 (2 up, 0 down); PMID 35656815
- PGP: ExTRI2; PMID 33291076
- PHB1: ExTRI2; PMID 31334335
- PHB2: ExTRI2 (2 up, 0 down); PMID 33754036
- PIK3R3: ExTRI2; PMID 29682174
- PKM: ExTRI2; PMID 37234166
- PLAU: ExTRI2, GEREDB, NTNU Curated (4 up, 1 down); PMID 20154714, 19813088, 25962429, 22919068, 31179553
- PLAUR: ExTRI2, NTNU Curated (4 up, 0 down); PMID 19813088, 24452790
- PLD1: ExTRI2 (3 up, 0 down); PMID 34808333
- PLK1: ExTRI2, GEREDB, NTNU Curated, DoRothEA_A (12 up, 3 down); PMID 20379221, 19276163, 23037713, 22447226, 28413501, 18728229, 22982677, 22919068 and 25 more
- POU5F1: ExTRI2 (5 up, 0 down); PMID 20702419, 31580537, 25447206, 27074562
- PRAP1 (proline rich acidic protein 1): ExTRI2; PMID 19813088
- PRDX2: ExTRI2 (2 up, 0 down); PMID 26500057
- PRDX3: ExTRI2, GEREDB (6 up, 0 down); PMID 19696738, 37789316, 26091938, 26350748, 29190956
- PROC: ExTRI2, TFactS, NTNU Curated (3 up, 0 down); PMID 7592627, 8945631
- PROM1: ExTRI2 (6 up, 0 down); PMID 24959264, 26350748, 36564758, 8648199, 27279287, 26091938
- PROS1: GEREDB, NTNU Curated; PMID 14652633
- PRX (periaxin): ExTRI2 (2 up, 0 down); PMID 34798428
- PTAFR: ExTRI2; PMID 36449602
- PTCD1: ExTRI2 (2 up, 0 down); PMID 32348194
- PTGS2: ExTRI2, GEREDB, NTNU Curated (11 up, 1 down); PMID 18345025, 23635401, 30612087, 23953749, 26159723
- PTTG1: ExTRI2 (5 up, 0 down); PMID 24213573, 26264222
- PTTG3P: ExTRI2; PMID 33298873
- PUM1: ExTRI2 (2 up, 0 down); PMID 35743036, 9223905
- PVT1 (Pvt1 oncogene): ExTRI2 (2 up, 0 down); PMID 33601175, 27756785
- PXN: ExTRI2; PMID 38190128
- RACGAP1: ExTRI2; PMID 38172354
- RAD51: ExTRI2 (3 up, 0 down); PMID 22977194, 29545475, 33668819
- RELA: ExTRI2 (3 up, 1 down); PMID 31602275, 24213573, 32080887, 24726291
- RFC1: ExTRI2; PMID 28185110
- RFC5: ExTRI2 (3 up, 0 down); PMID 28185110
- RHOC: ExTRI2, NTNU Curated; PMID 22613004
- RNF26 (ring finger protein 26): ExTRI2; PMID 34650035
- ROCK1: ExTRI2, NTNU Curated (2 up, 0 down); PMID 22613004
- RPA1: ExTRI2; PMID 37426130
- RRM2: ExTRI2; PMID 36597126, 30996073
- RUMY2: ExTRI2; PMID 8999938
- SCGB1A1: ExTRI2, NTNU Curated (6 up, 1 down); PMID 22885335, 8216221, 9545321, 7755566, 20816795
- SEMA3C: ExTRI2; PMID 34742786
- SERPINA1: ExTRI2, NTNU Curated (5 up, 0 down); PMID 17526725, 11880302, 2786140
- SERPINA10: ExTRI2, GEREDB, NTNU Curated (2 up, 0 down); PMID 17526725
- SERPINA6: ExTRI2, GEREDB, NTNU Curated (3 up, 0 down); PMID 17526725
- SETD7: ExTRI2; PMID 37620304
- SFRP1: ExTRI2; PMID 21199796
- SFTPB: ExTRI2, TRRUST, NTNU Curated (19 up, 5 down); PMID 12161428, 10867648, 11004479, 9252399, 11053014, 20418387, 8065304, 19033457 and 2 more
- SHH: ExTRI2 (2 up, 0 down); PMID 9847242
- SIRT1: ExTRI2 (5 up, 0 down); PMID 24488909, 29331678
- SIRT4: ExTRI2 (2 up, 0 down); PMID 34626587
- SIRT7: ExTRI2 (2 up, 0 down); PMID 29953672, 37957720
- SKP2: ExTRI2, DoRothEA_A (9 up, 1 down); PMID 19235838, 22447226, 23022474, 17984092, 20190804, 22919068, 16314512, 25179295 and 7 more
- SLC27A2: ExTRI2; PMID 31949772
- SLC2A1: ExTRI2 (12 up, 1 down); PMID 27351131, 28260073, 36171633, 37382415
- SLC2A2: ExTRI2, TFactS, GEREDB, NTNU Curated (2 up, 0 down); PMID 10748140, 11915024
